NONO (non-POU domain containing, octamer-binding)
Signalling relations curated in SPIKE. Organism: Homo sapiens.

- Member of: NONO-SFPQ (complex)
- Upstream: SFPQ activates (+) the regulation of TOP1 by NONO, acting on NONO [Straub 2000, PMID 10858305]
- Downstream: NONO activates (+) TOP1 [Straub 2000, PMID 10858305]
- Interacts with: PLEKHF2 (IP) [PMID 16189514]; MAD1L1 (IP) [PMID 16189514, 16713569]; PSPC1 (IP) [PMID 16148043, 16169070]; RIPK3 (Y2H) [PMID 14743216, 17145710]; MPRIP [PMID 14743216]; VCL (IP) [PMID 16189514]; SFPQ (Y2H) [PMID 17145710, 20421735]; MATR3 (IP) [PMID 11525732]; Ku heterodimer (Ku-70-ku-80) (CHIP) [PMID 20421735]; GRB2 (Y2H) [PMID 17145710]; SOX9 [PMID 1867740]; TBK1 (Y2H) [PMID 14743216, 17145710]; TRAF1 (Y2H) [PMID 14743216, 17145710]; TOP1 (Y2H) [PMID 17145710]; PCNA (IP) [PMID 16189514]; POLR1H (IP) [PMID 16713569]; NONO (IP) [PMID 16148043]; NONO (IP) [PMID 16148043]; LIG4 (IP) [PMID 20421735]; GAPDH (IP) [PMID 19650766]; NFKB1 (IP) [PMID 14743216]; FXR2 (IP) [PMID 16189514, 16713569]; AR (IP) [PMID 16713569]; PIN1 (IP) [PMID 16713569]; RELB (Y2H) [PMID 14743216, 17145710]